Left side:
- a N-(2-hydroxyacyl)sphing-4-enine [2-(2-hydroxyacyl)sphingosine]: CHEBI:16456; formula C20H38NO4R, charge 0; SMILES [1*]C(O)C(=O)N[C@@H](CO)[C@H](O)/C=C/CCCCCCCCCCCCC
- UDP-alpha-D-galactose [UDP-α-D-galactose(2−)]: CHEBI:66914; formula C15H22N2O17P2, charge -2; SMILES O=c1ccn([C@@H]2O[C@H](COP(=O)([O-])OP(=O)([O-])O[C@H]3O[C@H](CO)[C@H](O)[C@H](O)[C@H]3O)[C@@H](O)[C@H]2O)c(=O)[nH]1
Right side:
- N-(2-hydroxyacyl)-beta-D-galactosyl-sphing-4-enine [N-(2-hydroxyacyl)-β-D-galactosylsphingosine]: CHEBI:83245; formula C26H48NO9R, charge 0; SMILES *C(O)C(=O)N[C@@H](CO[C@@H]1O[C@H](CO)[C@H](O)[C@H](O)[C@H]1O)[C@H](O)/C=C/CCCCCCCCCCCCC
- UDP [UDP(3−)]: CHEBI:58223; formula C9H11N2O12P2, charge -3; SMILES O=c1ccn([C@@H]2O[C@H](COP(=O)([O-])OP(=O)([O-])[O-])[C@@H](O)[C@H]2O)c(=O)[nH]1
- H(+) [hydron]: CHEBI:15378; formula H, charge 1; SMILES [H+]
Reaction SMILES (left to right): [1*]C(O)C(=O)N[C@@H](CO)[C@H](O)/C=C/CCCCCCCCCCCCC.O=C1C=CN([C@@H]2O[C@H](COP(=O)([O-])OP(=O)([O-])O[C@H]3O[C@H](CO)[C@H](O)[C@H](O)[C@H]3O)[C@@H](O)[C@H]2O)C(=O)N1>>*C(O)C(=O)N[C@@H](CO[C@@H]1O[C@H](CO)[C@H](O)[C@H](O)[C@H]1O)[C@H](O)/C=C/CCCCCCCCCCCCC.O=C1C=CN([C@@H]2O[C@H](COP(=O)([O-])OP(=O)([O-])[O-])[C@@H](O)[C@H]2O)C(=O)N1.[H+]
Status: approved, chemically balanced.

These participants make up RHEA:44896: a N-(2-hydroxyacyl)sphing-4-enine + UDP-alpha-D-galactose = N-(2-hydroxyacyl)-beta-D-galactosyl-sphing-4-enine + UDP + H(+)
Gene Ontology function: GO:0003851 N-acylsphingosine galactosyltransferase activity
Specific form of: an N-acylsphing-4-enine + UDP-alpha-D-galactose = a beta-D-galactosyl-(1<->1')-N-acylsphing-4-enine + UDP + H(+) (RHEA:13093)
General form of 1 reaction(s):
- N-(2-hydroxy-hexanoyl)-sphing-4-enine + UDP-alpha-D-galactose = N-(2-hydroxy-hexanoyl)-beta-D-galactosyl-sphing-4-enine + UDP + H(+) (RHEA:43400)
